Urea degradation in Opitutus terrae (strain DSM 11246 / JCM 15787 / PB90-1)

Class: Nitrogen metabolism

Sub-pathway: CO(2) and NH(3) from urea (urease route)
Step 1 of 1: Urease subunit gamma, gene ureA (Oter_4224), UniProt B1ZP08, EC 3.5.1.5
  urea + 2 H2O + H(+) = hydrogencarbonate + 2 NH4(+) [RHEA:20557]
  Location: Cytoplasm
  Evidence for the pathway: by sequence model
Step 1 of 1: Urease subunit beta, gene ureB (Oter_4223), UniProt B1ZP07, EC 3.5.1.5
  urea + 2 H2O + H(+) = hydrogencarbonate + 2 NH4(+) [RHEA:20557]
  Location: Cytoplasm
  Evidence for the pathway: by sequence model
Step 1 of 1: Urease subunit alpha, gene ureC (Oter_4222), UniProt B1ZP06, EC 3.5.1.5
  urea + 2 H2O + H(+) = hydrogencarbonate + 2 NH4(+) [RHEA:20557]
  Cofactors: Ni cation
  Location: Cytoplasm
  Evidence for the pathway: by sequence model
